Oleic Acid
Sus scrofa, Comparative Toxicogenomics Database, MeSH D019301

Effects on cell and tissue processes:
- [deoxynivalenol affects fatty acid metabolic process] which affects the abundance of Oleic Acid, in Jejunum, Enterocytes, Cell Line (PMID 37257635)
- [Dietary Fats affects long-chain fatty acid metabolic process] which results in decreased abundance of Oleic Acid, in Cecum (PMID 31360149)
- [Sodium Glutamate affects long-chain fatty acid metabolic process] which results in decreased abundance of Oleic Acid, in Cecum (PMID 31360149)
- [Sodium Glutamate affects long-chain fatty acid metabolic process] which results in decreased abundance of Oleic Acid, in Colon (PMID 31360149)
